Drug: Befetupitant (USAN/INN)
KEGG drug D03221

## Properties
- Formula: C29H29F6N3O2
- Exact mass: 565.2164
- Mol weight: 565.55

## Efficacy
- Antidepressant, Neurokinin NK1 antagonist

## Targets
- TACR1 (NK1R)

## Pathways of the targets
- Neuroactive ligand-receptor interaction (hsa04080)

## Classification
- Target-based classification of drugs > G Protein-coupled receptors > Rhodopsin family > Tachykinin > TACR1 (NK1R)

## Cross-references
- CAS: 290296-68-3
- PubChem: 17397374
- LigandBox: D03221
